INP52 (SGD:S000005050)
GO-CAM causal activity model. Organism: Saccharomyces cerevisiae S288C.

Annotated activities:
- INP52 acts in phosphatidylinositol dephosphorylation [mutant phenotype: PMID 9438131]
- INP52 has phosphatidylinositol-3,5-bisphosphate 5-phosphatase activity [direct assay: PMID 10224048]
- INP52 has phosphatidylinositol-3-phosphate phosphatase activity [direct assay: PMID 10224048]
- INP52 has phosphatidylinositol-4,5-bisphosphate 5-phosphatase activity [mutant phenotype: PMID 9438131]
- INP52 has phosphatidylinositol-4-phosphate phosphatase activity [direct assay: PMID 10224048]
Other statements:
- INP52 (located in actin cortical patch) [direct assay: PMID 15798181]
- INP52 (located in cytoplasm) [direct assay: PMID 11094088]
- INP52 (located in mating projection tip) [high throughput direct assay: PMID 19053807]